Reaction: 3-hydroxy-2-methyl-1H-quinolin-4-one 2,4-dioxygenase (CO-forming)
KEGG reaction R05720

[Equation]
3-Hydroxy-2-methyl-1H-quinolin-4-one + Oxygen <=> N-Acetylanthranilate + CO

[Compounds]
- Oxygen (C00007, O2)
- CO (C00237, CO)
- N-Acetylanthranilate (C06332, C9H9NO3)
- 3-Hydroxy-2-methyl-1H-quinolin-4-one (C11504, C10H9NO2)

[Substrate-product pairs]
- N-Acetylanthranilate / 3-Hydroxy-2-methyl-1H-quinolin-4-one (RC01458)

[Enzymes]
- 3-hydroxy-2-methylquinolin-4-one 2,4-dioxygenase (EC 1.13.11.48)

[Cross-references]
- RHEA: 21575
